Pathway: glycine biosynthesis
Organism: Methanothermobacter marburgensis (strain ATCC BAA-927 / DSM 2133 / JCM 14651 / NBRC 100331 / OCM 82 / Marburg) (Methanobacterium thermoautotrophicum)

Class: Amino-acid biosynthesis

Sub-pathway: glycine from L-serine
Step 1 of 1: Serine hydroxymethyltransferase, gene glyA (MTBMA_c17670), UniProt P50436, EC 2.1.2.-
  5,10-methylenetetrahydromethanopterin + glycine + H2O = 5,6,7,8-tetrahydromethanopterin + L-serine [RHEA:47104]
  Cofactors: pyridoxal 5'-phosphate
  Location: Cytoplasm
  Evidence for the pathway: by sequence model
